Curated chemical-gene interactions, Comparative Toxicogenomics Database
Organism: Drosophila melanogaster

Effects on cell and tissue processes:
- the compound results in decreased positive regulation of NMDA glutamate receptor activity, in Muscles (PMID 25193276)
- the compound affects regulation of postsynaptic neurotransmitter receptor activity, in Muscles (PMID 25193276)

Compound: oxalyldiaminopropionic acid (MeSH C100126)
